Urea degradation in Corynebacterium kroppenstedtii (strain DSM 44385 / JCM 11950 / CIP 105744 / CCUG 35717)

Class: Nitrogen metabolism

Sub-pathway: CO(2) and NH(3) from urea (urease route)
Step 1 of 1: Urease subunit gamma, gene ureA (ckrop_0808), UniProt C4LIA9, EC 3.5.1.5
  urea + 2 H2O + H(+) = hydrogencarbonate + 2 NH4(+) [RHEA:20557]
  Location: Cytoplasm
  Evidence for the pathway: by sequence model
